# mmu-miR-1894-5p

Organism: Mus musculus
Source: miRTarBase
Content: experimentally tested microRNA to target interactions; genes are those of the organism named

Weak evidence from HITS-CLIP, PMID 19536157 (2):
Cytip, Itgb3

Weak evidence from HITS-CLIP, PMID 21258322 (38):
Kcnk6, Stambp, F9, Mcmdc2, Lancl1, Nf2, Mafk, Gadl1, Kcnt1, Mlxip, Smad9, Hhex, Tbx5, Rasd2, 0610030E20Rik, Golga7b, Lhx5, Dzank1, Mylk2, Plxnb1, Tmprss3, Phactr2, Dpy19l1, Suds3, Als2cl,
Zfp780b, Chic1, Cry2, Btrc, Gm7609, St6galnac6, Zfp994, Eln, Gata3, Tmem132b, Tyk2, Tango6, Ugt2b34

Weak evidence from HITS-CLIP, PMID 23142080 (1):
- Bicd2 (BICD cargo adaptor 2)

Weak evidence from HITS-CLIP, PMID 23597149 (4):
- Dkk2 (dickkopf WNT signaling pathway inhibitor 2)
- Gm20172 (predicted gene, 20172)
- Lpl (lipoprotein lipase)
- Mill1 (MHC I like leukocyte 1)

Weak evidence from HITS-CLIP, PMID 25083871 (2):
Gda, Larp1
